A biochemical reaction

## Equation
dTDP-4-hydroxyamino-4,6-dideoxy-alpha-D-glucose + Calicheamicinone <=> dTDP + Calicheamicin T0

## Compounds
dTDP (C00363, C10H16N2O11P2)
Calicheamicinone (C21337, C18H17NO5S3)
Calicheamicin T0 (C21338, C24H28N2O9S3)
dTDP-4-hydroxyamino-4,6-dideoxy-alpha-D-glucose (C21348, C16H27N3O15P2)

## Substrate-product pairs
dTDP / dTDP-4-hydroxyamino-4,6-dideoxy-alpha-D-glucose (RC00005)
Calicheamicinone / Calicheamicin T0 (RC00049)

## Pathways
Biosynthesis of enediyne antibiotics (map01059)
Metabolic pathways (map01100)
Biosynthesis of secondary metabolites (map01110)

## Modules
Calicheamicin biosynthesis, calicheamicinone => calicheamicin (M00833)

The reaction described above: dTDP-4-hydroxyamino-4,6-dideoxy-alpha-D-glucose:calicheamicinone 4-hydroxyamino-4,6-dideoxy-alpha-D-glucosyltransferase
KEGG reaction R11417

## Enzymes
(EC 2.4.1.-)

## Orthologs
calicheamicinone 4-hydroxyamino-4,6-dideoxy-alpha-D-glucosyltransferase (calG3, K21259)
